SLURP
Organism: Homo sapiens
Source: CellChatDB, pathway

Members (18):
- CHRNA1, CHRNA10, CHRNA2, CHRNA3, CHRNA4, CHRNA5, CHRNA6, CHRNA7, CHRNA9, CHRNB1, CHRNB2, CHRNB3, CHRNB4, CHRND, CHRNE, CHRNG, SLURP1, SLURP2